Organism: Arabidopsis thaliana
Source: PlantGSEA

Genes (340):
SPS2F, AT1G20070, AT5G65990, AT1G78210, NHX2, SQE6, PIP1;4, AR791, G-TMT, UMAMIT33, ACC1, SNRK2.7, WRKY53, AT3G07720, AT1G73480, AT1G66880, NIC3, CIPK12, AT5G13200, AT5G22860, MYB3, SULTR3;1, AT3G15350, AT1G26450, AT1G13990,
ORP4C, AT3G51440, SBTI1.1, AT1G68850, AT5G60630, ERD10, AT4G30490, CYP81D8, KIN1, PLP1, RCI2A, ALMT1, RING1, UCP5, ABI1, GSTU8, EXLB1, GolS1, SCPL12, AT4G33040, AT5G22460, CPK15, AT3G05640, AT5G66000, SCPL11,
UGT76E11, AT5G18470, AT2G43670, AT1G65690, AT1G09480, HB-1, AT3G53980, AT1G75900, AT2G35380, AT5G57040, AT4G17280, AT1G78070, AT4G16190, MYB96, AT5G42050, ALMT12, AT1G05340, PAD3, UGT75B1, AT4G14270, AT4G33550, CYP71B28, ILL5, GBF3, ABCG22,
PELPK2, AT4G21640, HHP1, AT4G33540, PMZ, HSP70, AT3G14060, AT4G30460, AT1G30700, AT3G57700, AT1G56300, MIZ1, AT3G43270, BGLU45, CER3, CK1, SULTR1;2, AT2G37870, AKR4C8, GGH2, AT2G31990, G3Pp4, AT5G57785, AT5G10760, TPS-CIN,
AT3G14067, RAP, AIRP2, RD22, GP ALPHA 1, AT2G41190, AT1G62660, CSLG2, ALDH7B4, HVA22D, MLP329, AT5G19875, PGDH, GH3.17, CYS2, SKP2A, RD20, AT5G55400, ABCG6, RWP1, GT72B1, LECRKA4.1, AT5G45840, HAB2, PLP5,
AT3G57010, NAC036, AT2G39980, HAE, CYP707A2, AT1G07870, AT1G56320, AT2G30550, AT5G57610, BAM1, AT3G53400, AT2G22510, HB-12, AT5G43150, AT5G02230, SOBIR1, MSL6, scpl10, ANNAT3, AT2G38740, MYB74, KCS3, AT5G15190, HAI1, AT1G67360,
SAC3A, AT5G47330, SUS1, AT4G00700, FMO GS-OX4, AT5G54300, CORI3, DIN2, ABCG1, AT5G45950, AGP14, TRX5, AT2G41380, AT5G37990, PAS2, NAC032, CYP79B2, HHP2, AT4G24480, DOX1, ERD9, AT1G61890, TLP-3, APL3, SQP2,
AT5G39670, SIP4, AT5G14130, FBH3, ChiC, EMB2744, AT1G26930, ABF3, LEA14, AT4G21630, AT3G28580, AT1G18980, AT2G39920, AP4.3A, MBF1C, AT5G13400, HCHIB, TIP2;3, GA2OX6, BGAL12, LTP3, PRP1, AIR12, AT2G47630, AT1G73390,
AT4G21650, NDA2, ENODL18, AT5G09620, P5CS1, AT3G11420, AT5G37540, SPDS3, AT3G56080, AT1G13340, RCI2B, AtCDC48B, BGLU7, AT5G47530, PELPK1, COR47, EULS3, AT5G47070, AT1G50630, ZW9, AT1G10640, AT2G17500, LTI30, SIP3, AT4G18650,
AT5G59845, AT2G04570, PAL4, AT1G74460, AT2G34810, AT3G27210, AT5G38710, AT3G47480, CML41, AAP1, AT3G22600, AT1G72240, AT3G48460, AT1G53560, CHX17, TI1, AT4G30470, CNGC3, AT3G60420, AT2G05540, AT1G14730, GPAT4, CAD5, MPK4, GPDHC1,
AT1G68570, CYP81F4, AT4G34480, NUDT11, AT1G19970, AT5G52760, AT1G75170, AT1G63840, BGAL9, COR15A, AT3G54390, AT2G39110, AT3G04010, PNP-A, AT1G22440, RPS2, AT4G27570, AT2G48130, AT5G38030, AT1G59740, ZF2, NDB2, WRKY8, LACS8, CHIA,
HSF4, AT1G10585, CNGC11, AT5G12420, P5CS2, PP2CA, EXPA16, CRK37, CASP5, SKP2B, AT5G15180, AT4G27560, EDA4, AT3G26460, BR6OX2, bHLH093, ARCK1, WRKY11, AT4G09500, CRL1, CIPK5, AT3G48510, AT4G24130, AT3G04000, AGP2,
BETA-VPE, AT1G09490, COR413-PM1, AT4G23880, HSFA8, 3xHMG-box2, AT5G61820, CAX3, AT4G36610, AT2G23540, AT2G22930, AT1G30640, ST2A, GLY3, TIP2;2, ADS1, UGE5, AT4G23050, HAB1, FLS3, AT3G28530, WES1, FAR1, ARD4, EXPA4,
LTI78, STR18, MPK11, RD26, ESL1, AT2G28400, LACS2, HB-7, AT5G02420, AT2G47780, AT5G38020, AT3G22620, CEP3, IGMT5, BGAL8

Set: XIN_ABA-ROP10-1_UP
Induced by ABA in rop10-1 (Table S 3 PubmedID:16258012)
Collection: Literature
